# Mannose-1-phosphate guanylyltransferase (manC, PA3551); also called GDP-mannose pyrophosphorylase, GMP, GMPP

Organism: Pseudomonas aeruginosa PAO1
General function: Involved in nucleotidyltransferase activity
Specific function: Involved in the biosynthesis of the capsular polysaccharide colanic acid

## Reactions
α-D-mannose 1-phosphate + Guanosine triphosphate + Hydrogen ion => Guanosine diphosphate mannose + Pyrophosphate

## Pathways
Amino sugar and nucleotide sugar metabolism (pae00520); Fructose and mannose metabolism (pae00051); Metabolic pathways (pae01100)

## Metabolites
D-Mannose 1-phosphate; Guanosine diphosphate; Guanosine diphosphate mannose; Guanosine triphosphate; Hydrogen ion; Phosphate; Pyrophosphate

## Gene Ontology
Function: catalytic activity; nucleotidyltransferase activity; transferase activity; transferase activity, transferring phosphorus-containing groups
Process: biosynthetic process; carbohydrate metabolic process; lipid biosynthetic process; lipid metabolic process; lipopolysaccharide biosynthetic process; metabolic process; polysaccharide metabolic process; primary metabolic process